Reaction: 1-octadec-9-enoyl-sn-glycerol 3-phosphate (MNXM145555) + Triacylglycerol (18:1(11Z)/18:1(9Z)/18:1(9Z)) (MNXM728171) = 1,2-Diacyl-sn-glycerol (1-(11Z)-octadecenoyl,2-(9Z)-octadecenoyl, 18:1(11Z)/18:1(9Z)) (MNXM145566) + 1,2-di-(9Z)-octadecenoyl-sn-glycerol 3-phosphate (MNXM145676)
Not balanced or not checked.
Compounds:
- 1-octadec-9-enoyl-sn-glycerol 3-phosphate (MNXM145555; biggM:1odec9eg3p)
- Triacylglycerol (18:1(11Z)/18:1(9Z)/18:1(9Z)) (MNXM728171; seedM:cpd30590)
- 1,2-Diacyl-sn-glycerol (1-(11Z)-octadecenoyl,2-(9Z)-octadecenoyl, 18:1(11Z)/18:1(9Z)) (MNXM145566; biggM:12dgr18111Z1819Z)
- 1,2-di-(9Z)-octadecenoyl-sn-glycerol 3-phosphate (MNXM145676; biggM:pa1819Z1819Z)

The same reaction in each source database:
- ModelSEED: 1,2-Diacyl-sn-glycerol (1-(11Z)-octadecenoyl,2-(9Z)-octadecenoyl, 18:1(11Z)/18:1(9Z)) + 1,2-di-(9Z)-octadecenoyl-sn-glycerol 3-phosphate = 1-octadec-9-enoyl-sn-glycerol 3-phosphate + Triacylglycerol (18:1(11Z)/18:1(9Z)/18:1(9Z))

Names: phospholipid: diacylglycerol acyltransferase (18:1(9Z)); R_PLDAGAT18111Z1819Z1819Z4

Source identifiers: ModelSEED rxn35065
MetaNetX MNXR180822
